Pathway figure: Schematic of the mechanism by which degradable Mg@PEG-PLGA hydrogel effectively promotes osteoplastic bone regeneration
Paper: Research progress on osteoclast regulation by biodegradable magnesium and its mechanism. Wangwei Zhu, et al. Regen Biomater. 2025;12(NA). PMC12092085, F9
Automatic matches of the figure's words to Homo sapiens gene names (unchecked): MUC7, MCOLN1, TNF, IL1A, IL1B, IL10, TGFB1, TGFB2, TGFB3, NFKBIA, NFKB1, RELA, SYT1, GORASP1, WNK1, CD40, ARHGEF7, ASCC1, H3P40, MAPK1, MAPK3, MAPK11, MAPK12, MAPK13, MAPK14, MAPK8, MAPK9, MAPK10, CRK, AIMP2, GRAP2, AHSA1, POLDIP2, EPHB2, FOS, FOSB, JUN, JUNB, JUND, IL6, MMP13

Caption: (A) Schematic of the mechanism by which degradable Mg@PEG-PLGA hydrogel effectively promotes osteoplastic bone regeneration. Figure is licenced under CC by-NC-ND 4.0. [121]. (B) The Mg-@PEg-PLga hydrogel exerts significant anti-inflammatory effects by modulating macrophage polarization and inhibiting the IκBα/NF-κB pathway. Figure is licenced under CC by-NC-ND 4.0 [121]. (C) Hydrogen inhibits NF-κB by clearing the ROS BB and MAPK signalling pathways and then downregulates the expression of inflammatory factors (TNF-α, IL-6, MMP-13, etc). Adapted and reproduced from Ref. [120]. Copyright © 2024 Wiley‐VCH GmbH
